Relations of Homo sapiens ANKRD20A19P in Comparative Toxicogenomics Database, through Pathway Commons

ANKRD20A19P is affected by Aflatoxin B2 alpha [PMID 30157460]; cadmium dichloride [PMID 26472689].